Schematic presentation of IL-6/JAK/STAT3 pathway in pancreatic cancer cells and tumor microenvironment
Therapeutic targeting of STAT3 pathways in pancreatic adenocarcinoma: A systematic review of clinical and preclinical literature. Sarah Peisl, et al. PLoS One. 2021;16(6):e0252397. PMC8211286, F1

(PSC: pancreatic stellate cell, CAF: cancer associated fibroblast, TAM: tumor associated macrophages, MDSC: myeloid derived suppressor cells).

Candidate Homo sapiens genes, from OCR of the figure and alias matching: PSC, STAT3, TAM, KRAS, ZEB1
Candidate Mus musculus genes, from OCR of the figure and alias matching: Stat3, gp, Caf, Kras, Zeb1
